# Cinitapride (INN)
KEGG drug D07700
Also called: Paxapride (TN)

Properties:
Formula: C21H30N4O4
Exact mass: 402.2267
Mol weight: 402.49

Efficacy:
Anti-emetic, Serotonin receptor agonist/antagonist

Targets:
HTR1
HTR4
HTR2

Pathways of the targets:
Neuroactive ligand-receptor interaction (hsa04080)
Serotonergic synapse (hsa04726)

Class:
Neuropsychiatric agent
DG01483  5-HT1A-receptor agonist
Analgesic
DG01484  5-HT1B-receptor agonist
DG01485  5-HT1D-receptor agonist
DG01518  5-HT1B/1D-receptor agonist
Gastrointestinal agent
DG01763  Propulsive
DG01762  Antiemetic
DG01783  Benzamide type antiemetic

Classification:
Anatomical Therapeutic Chemical (ATC) classification > A ALIMENTARY TRACT AND METABOLISM > A03 DRUGS FOR FUNCTIONAL GASTROINTESTINAL DISORDERS > A03F PROPULSIVES > A03FA Propulsives > A03FA08 Cinitapride
Drug groups > Neuropsychiatric agent > DG01483  5-HT1A-receptor agonist > DG01520  Cinitapride
Drug groups > Analgesic > DG01484  5-HT1B-receptor agonist > DG01520  Cinitapride
Drug groups > Analgesic > DG01485  5-HT1D-receptor agonist > DG01520  Cinitapride
Drug groups > Analgesic > DG01518  5-HT1B/1D-receptor agonist > DG01520  Cinitapride
Drug groups > Gastrointestinal agent > DG01763  Propulsive > DG01520  Cinitapride
Drug groups > Gastrointestinal agent > DG01762  Antiemetic > DG01783  Benzamide type antiemetic > DG01520  Cinitapride
Target-based classification of drugs > G Protein-coupled receptors > Rhodopsin family > Serotonin > HTR1
Target-based classification of drugs > G Protein-coupled receptors > Rhodopsin family > Serotonin > HTR2
Target-based classification of drugs > G Protein-coupled receptors > Rhodopsin family > Serotonin > HTR4

Comment:
ATC code: A03FA08
Chemical structure group: DG01520

Cross-references:
CAS: 66564-14-5
PubChem: 51091999
LigandBox: D07700
NIKKAJI: J18.746A
